MNXR160400: Transport of 1-NoNADecanoylglycerophosphocholine, Sn1-Lpc (19:0)

Reaction: H(+) (MNXM1) [side 1] + ADP (MNXM40333) [side 1] + 1-nonadecanoyl-sn-glycero-3-phosphocholine (MNXM69885) [side 2] + phosphate (MNXM9) [side 1] = ATP (MNXM3) [side 1] + 1-nonadecanoyl-sn-glycero-3-phosphocholine (MNXM69885) [side 1] + H2O (WATER) [side 1]
Mass and charge balanced. Transport between compartments.
Compounds:
- H(+) (MNXM1; mnx:PROTON), H, charge 1, SMILES [H+]
- ADP (MNXM40333; chebi:456216), C10H12N5O10P2, charge -3, SMILES NC1=NC=NC2=C1N=CN2[C@@H]1O[C@H](COP(=O)([O-])OP(=O)([O-])[O-])[C@@H](O)[C@H]1O
- 1-nonadecanoyl-sn-glycero-3-phosphocholine (MNXM69885; chebi:131989), C27H56NO7P, charge 0, SMILES CCCCCCCCCCCCCCCCCCC(=O)OC[C@@H](O)COP(=O)([O-])OCC[N+](C)(C)C
- phosphate (MNXM9; chebi:43474), HO4P, charge -2, SMILES [H]OP(=O)([O-])[O-]
- ATP (MNXM3; chebi:30616), C10H12N5O13P3, charge -4, SMILES NC1=NC=NC2=C1N=CN2[C@@H]1O[C@H](COP(=O)([O-])OP(=O)([O-])OP(=O)([O-])[O-])[C@@H](O)[C@H]1O
- H2O (WATER; mnx:WATER), H2O, charge 0, SMILES [H]O[H]

The same reaction in each source database:
- BiGG PCHOLN19_HSABCt (Transport of 1-NoNADecanoylglycerophosphocholine, Sn1-Lpc (19:0)): ADP C10H12N5O10P2 [cytosol] + H+ [cytosol] + Phosphate [cytosol] + 1-Nonadecanoylglycerophosphocholine, Sn1-Lpc (19:0) [extracellular] = ATP C10H12N5O13P3 [cytosol] + H2O H2O [cytosol] + 1-Nonadecanoylglycerophosphocholine, Sn1-Lpc (19:0) [cytosol]
